Organism: Homo sapiens
Source: CORUM
Cell line: microsomes
Purification: bioluminescence resonance energy transfer
Reference: PMID 28904078

Subunits (1):
- CYP2D6 (cytochrome P450 family 2 subfamily D member 6 (gene/pseudogene)): Cytochrome P450 2D6; 2 copies

Complex: CYP2D6 homodimer
Cytochrome P450 2D6 (CYP2D6) plays an important role in the metabolism of about 25% of clinically used drugs including many antidepressants, antipsychotics and opioids. Results from luminescence resonance energy transfer (LRET) experiments also suggest the existance of CYP2D6 homotrimers.
Functions: membrane; xenobiotic catabolic process
Drugs: Using enzyme activity experiments, it was shown that quinidine inhibts the activity of CYP2D6 (PMID: 12093814).
